# MELK subfamily
Class: enzyme

Members:
- maternal embryonic leucine zipper kinase: MELK (maternal embryonic leucine zipper kinase)